RHEA:63196: (10bR,4aS)-noroxomaritidine + NADPH + H(+) = (10bR,4aS)-oxomaritidine + NADP(+)

Left side:
- (10bR,4aS)-noroxomaritidine [(4aS,10bR)-noroxomaritidine(1+)]: CHEBI:133995; formula C16H18NO3, charge 1; SMILES COc1cc2c(cc1O)C[NH+]1CC[C@@]23C=CC(=O)C[C@H]13
- NADPH [NADPH(4−)]: CHEBI:57783; formula C21H26N7O17P3, charge -4; SMILES NC(=O)C1=CN([C@@H]2O[C@H](COP(=O)([O-])OP(=O)([O-])OC[C@H]3O[C@@H](n4cnc5c(N)ncnc54)[C@H](OP(=O)([O-])[O-])[C@@H]3O)[C@@H](O)[C@H]2O)C=CC1
- H(+) [hydron]: CHEBI:15378; formula H, charge 1; SMILES [H+]
Right side:
- (10bR,4aS)-oxomaritidine [(4aS,10bR)-oxomaritidine(1+)]: CHEBI:146208; formula C16H20NO3, charge 1; SMILES COc1cc2c(cc1O)C[NH+]1CC[C@@]23CCC(=O)C[C@H]13
- NADP(+) [NADP(3−)]: CHEBI:58349; formula C21H25N7O17P3, charge -3; SMILES NC(=O)c1ccc[n+]([C@@H]2O[C@H](COP(=O)([O-])OP(=O)([O-])OC[C@H]3O[C@@H](n4cnc5c(N)ncnc54)[C@H](OP(=O)([O-])[O-])[C@@H]3O)[C@@H](O)[C@H]2O)c1
Reaction SMILES (left to right): [H][C@]12CC(=O)C=C[C@@]13CC[NH+]2CC1=CC(O)=C(OC)C=C13.NC(=O)C1=CN([C@@H]2O[C@H](COP(=O)([O-])OP(=O)([O-])OC[C@H]3O[C@@H](N4C=NC5=C4N=CN=C5N)[C@H](OP(=O)([O-])[O-])[C@@H]3O)[C@@H](O)[C@H]2O)C=CC1.[H+]>>[H][C@]12CC(=O)CC[C@@]13CC[NH+]2CC1=CC(O)=C(OC)C=C13.NC(=O)C1=CC=C[N+]([C@@H]2O[C@H](COP(=O)([O-])OP(=O)([O-])OC[C@H]3O[C@@H](N4C=NC5=C4N=CN=C5N)[C@H](OP(=O)([O-])[O-])[C@@H]3O)[C@@H](O)[C@H]2O)=C1
Status: approved, chemically balanced.
Cross-references: MetaCyc RXN-18138; KEGG R11758

Enzymes curated in Swiss-Prot (2 proteins, 2 organisms):
- Narcissus aff. pseudonarcissus MK-2014 (Daffodil): NR, Noroxomaritidine/norcraugsodine reductase (A0A1C9II22; physiological direction left-to-right; experimental; PMID:27252378)
- Narcissus pseudonarcissus (Daffodil): NR, Noroxomaritidine/norcraugsodine reductase (A0A1A9TAK5; physiological direction left-to-right; experimental; PMID:27252378)

Literature: PMID:27252378
